Relations of Homo sapiens ACO2 in Recon X, through Pathway Commons
These relations were computed from reaction records, so a cited paper may support only one of the underlying steps.

ACO2 catalyses a step that follows the step catalysed by ABAT [PMID 7721088, 8087205, 10407778, 15304357]; ABCD1 [PMID 10419470, 14598172, 17244191, 17244192]; ACSS1 [PMID 1286669, 2211729, 8087205]; ACSS2 [PMID 1286669, 2211729, 8087205]; AK5 [PMID 7061426, 7150652, 8717435, 10215863, 16906315]; ALDH1B1 [PMID 9866202, 10419470, 10521434, 16489927, 17244191, 17244192]; ALDH2 [PMID 9866202, 10419470, 10521434, 16489927, 17244191, 17244192]; ALDH3A2 [PMID 9866202, 10419470, 10521434, 16489927, 17244191, 17244192]; ALDH4A1 [PMID 454616, 2088925, 8087205, 8621661, 9700195, 15663181]; ALDH7A1 [PMID 9866202, 10419470, 10521434, 16489927, 17244191, 17244192]; ALDH9A1 [PMID 9866202, 10419470, 10521434, 16489927, 17244191, 17244192]; AMT [PMID 10419470, 15263083, 16511074, 17244191, 17244192]; BCAT2 [PMID 6933702, 8087205, 9165094]; CMPK1 [PMID 7061426, 7150652, 8717435, 10462544, 11912132, 16906315]; CS [PMID 106132, 1052766, 1946331, 6824331, 9630632, 9792662 and 10 more]; DLD [PMID 10419470, 15263083, 16511074, 17244191, 17244192]; FASN [PMID 4424886, 4441366, 5099217, 8087205, 8329439, 10585886 and 3 more]; GANC [PMID 7018580, 7061426, 7150652, 8717435, 12370436, 16906315]; GBA1 [PMID 7061426, 7150652, 8717435, 15982918, 16906315]; GLDC [PMID 10419470, 15263083, 16511074, 17244191, 17244192]; GLUD2 [PMID 3368458, 8087205, 12324473]; GOT2 [PMID 754189, 1973834, 3346220, 6930651, 8087205, 15189131 and 1 more]; IDH1 [PMID 8087205, 9866202, 16489927]; IDH2 [PMID 8087205, 8187868, 9866202, 10419470, 12234803, 16489927 and 2 more]; IDH3A [PMID 8087205, 10601238, 14555658].
ACO2 catalyses a step that follows the step catalysed by IDH3B [PMID 8087205, 10601238, 14555658]; IDH3G [PMID 8087205, 10601238, 14555658]; MAN1C1 [PMID 319948, 894284, 3003502, 4436326, 5114531, 8087205]; NME1 [PMID 7061426, 7150652, 8717435, 16906315]; NME2 [PMID 7061426, 7150652, 8717435, 16906315]; NME3 [PMID 7061426, 7150652, 8717435, 16906315]; NME6 [PMID 7061426, 7150652, 8717435, 16906315]; OAT [PMID 8087205, 9514741]; PGGHG [PMID 7061426, 7150652, 8717435, 16906315]; PYGB [PMID 3346228, 7061426, 7150652, 8717435, 16906315]; PYGL [PMID 3346228, 7061426, 7150652, 8717435, 16906315]; PYGM [PMID 3346228, 7061426, 7150652, 8717435, 16906315]; QDPR [PMID 10419470, 15263083, 16511074, 17244191, 17244192]; SLC25A11 [PMID 8087205, 14598172]; SLC25A12 [PMID 8087205, 14598172]; SLC25A13 [PMID 8087205, 14598172]; SLC25A18 [PMID 8087205, 14598172]; SLC25A21 [PMID 8087205, 11083877]; SLC25A22 [PMID 8087205, 14598172]; SLC2A1 [PMID 1701966, 2182619, 2656669, 3103217, 3170580, 3399500 and 28 more]; SLC2A10 [PMID 1701966, 2182619, 2656669, 3103217, 3170580, 3399500 and 27 more]; SLC2A11 [PMID 1701966, 2182619, 2656669, 3103217, 3170580, 3399500 and 27 more]; SLC2A12 [PMID 1701966, 2182619, 2656669, 3103217, 3170580, 3399500 and 27 more]; SLC2A14 [PMID 1701966, 2182619, 2656669, 3103217, 3170580, 3399500 and 27 more]; SLC2A2 [PMID 1701966, 2182619, 2656669, 3103217, 3170580, 3399500 and 27 more].
ACO2 catalyses a step that follows the step catalysed by SLC2A3 [PMID 1701966, 2182619, 2656669, 3103217, 3170580, 3399500 and 27 more]; SLC2A4 [PMID 1701966, 2182619, 2656669, 3103217, 3170580, 3399500 and 27 more]; SLC2A6 [PMID 1701966, 2182619, 2656669, 3103217, 3170580, 3399500 and 27 more]; SLC2A7 [PMID 1701966, 2182619, 2656669, 3103217, 3170580, 3399500 and 27 more]; SLC2A8 [PMID 1701966, 2182619, 2656669, 3103217, 3170580, 3399500 and 27 more]; SLC2A9 [PMID 1701966, 2182619, 2656669, 3103217, 3170580, 3399500 and 27 more]; SLC5A1 [PMID 2490366, 7061426, 7150652, 8063771, 8717435, 11024018 and 5 more]; SLC5A10 [PMID 1372904, 1415574, 7061426, 7150652, 7537337, 7789985 and 7 more]; SLC5A12 [PMID 1372904, 1415574, 7061426, 7150652, 7537337, 7789985 and 7 more]; SLC5A2 [PMID 1372904, 1415574, 7061426, 7150652, 7537337, 7789985 and 7 more]; SLC5A3 [PMID 1372904, 1415574, 7061426, 7150652, 7537337, 7789985 and 7 more]; SLC5A9 [PMID 1372904, 1415574, 7061426, 7150652, 7537337, 7789985 and 7 more]; TAT [PMID 1973834, 8087205]; XDH [PMID 9866202, 10419470, 10521434, 16489927, 17244191, 17244192 and 1 more].
ACO2 catalyses a step that precedes the step catalysed by ABAT [PMID 7721088, 8087205, 10407778, 15304357]; ABCD1 [PMID 8087205, 14598172]; ACAD8 [PMID 7061426, 7150652, 8717435, 11768308, 16906315]; ACAD9 [PMID 7061426, 7150652, 8717435, 11768308, 16906315]; ACADL [PMID 7061426, 7150652, 8717435, 11768308, 16906315]; ACADM [PMID 7061426, 7150652, 8717435, 11768308, 16906315]; ACADVL [PMID 7061426, 7150652, 8717435, 11768308, 16906315]; ACOX1 [PMID 7061426, 7150652, 8717435, 11768308, 16906315]; ACOX3 [PMID 7061426, 7150652, 8717435, 11768308, 16906315]; ACSS1 [PMID 1286669, 2211729, 8087205]; ACSS2 [PMID 1286669, 2211729, 8087205]; AK5 [PMID 7061426, 7150652, 8717435, 10215863, 16906315]; ALDH18A1 [PMID 8087205, 10037775]; ALDH1B1 [PMID 9866202, 10419470, 10521434, 16489927, 17244191, 17244192]; ALDH2 [PMID 9866202, 10419470, 10521434, 16489927, 17244191, 17244192]; ALDH3A2 [PMID 9866202, 10419470, 10521434, 16489927, 17244191, 17244192]; ALDH4A1 [PMID 454616, 2088925, 8087205, 15663181]; ALDH7A1 [PMID 9866202, 10419470, 10521434, 16489927, 17244191, 17244192]; ALDH9A1 [PMID 9866202, 10419470, 10521434, 16489927, 17244191, 17244192]; AMT [PMID 10419470, 15263083, 16511074, 17244191, 17244192]; BCAT2 [PMID 6933702, 8087205, 9165094]; CMPK1 [PMID 7061426, 7150652, 8717435, 10462544, 11912132, 16906315]; DLD [PMID 1542694, 8087205, 10419470, 15263083, 16511074, 17244191 and 1 more]; DLST [PMID 1542694, 8087205]; FASN [PMID 4424886, 4441366, 5099217, 8087205, 8329439, 10585886 and 3 more].
ACO2 catalyses a step that precedes the step catalysed by FPGS [PMID 8087205, 10777604]; G6PD [PMID 4382012, 7061426, 7150652, 8717435, 13575411, 16906315]; GLDC [PMID 10419470, 15263083, 16511074, 17244191, 17244192]; GLUD2 [PMID 3368458, 8087205, 12324473]; GOT2 [PMID 754189, 1973834, 3346220, 6930651, 8087205, 15189131 and 1 more]; GPI [PMID 2241164, 7061426, 7150652, 8530082, 8717435, 16906315 and 1 more]; IDH1 [PMID 8087205, 9630632, 9866202, 15173171, 16489927]; IDH2 [PMID 11969, 1052766, 1946331, 8087205, 8187868, 9630632 and 13 more]; IDH3A [PMID 1052766, 1946331, 4336621, 10419470, 10601238, 14555658 and 8 more]; IDH3B [PMID 1052766, 1946331, 4336621, 10419470, 10601238, 14555658 and 8 more]; IDH3G [PMID 1052766, 1946331, 4336621, 10419470, 10601238, 14555658 and 8 more]; ISYNA1 [PMID 7061426, 7150652, 8717435, 12941308, 16906315]; NAGS [PMID 8087205, 12459178]; NME1 [PMID 7061426, 7150652, 8717435, 16906315]; NME2 [PMID 7061426, 7150652, 8717435, 16906315]; NME3 [PMID 7061426, 7150652, 8717435, 16906315]; NME6 [PMID 7061426, 7150652, 8717435, 16906315]; OAT [PMID 8087205, 9514741]; OGDH [PMID 1542694, 8087205]; PDHX [PMID 1542694, 8087205]; PGM1 [PMID 4829444, 7061426, 7150652, 8717435, 16906315]; PGM2 [PMID 4829444, 7061426, 7150652, 8717435, 16906315]; QDPR [PMID 10419470, 15263083, 16511074, 17244191, 17244192]; SLC25A11 [PMID 8087205, 14598172]; SLC25A12 [PMID 8087205, 14598172].
ACO2 catalyses a step that precedes the step catalysed by SLC25A13 [PMID 8087205, 14598172]; SLC25A18 [PMID 8087205, 14598172]; SLC25A19 [PMID 7061426, 7150652, 8717435, 11226231, 16906315]; SLC25A21 [PMID 8087205, 11083877]; SLC25A22 [PMID 8087205, 14598172]; TAT [PMID 1973834, 8087205]; XDH [PMID 9866202, 10419470, 10521434, 16489927, 17244191, 17244192 and 1 more].
ACO2 controls consumption of 2-oxoadipate(2-) [PMID 8087205]; 2-oxoglutarate(2-) [PMID 8087205]; D-glucopyranose [PMID 7061426, 7150652, 8717435, 16906315]; L-2-aminoadipate(1-) [PMID 8087205]; L-glutamate(1-) [PMID 8087205]; citrate(3-) [PMID 1052766, 1946331, 9630632, 10419470, 17244191, 17244192 and 1 more]; dATP(4-) [PMID 7061426, 7150652, 8717435, 16906315]; isocitrate(3-) [PMID 10419470, 17244191, 17244192].
ACO2 controls production of 2-oxoadipate(2-) [PMID 8087205]; 2-oxoglutarate(2-) [PMID 8087205]; D-glucopyranose 6-phosphate(2-) [PMID 7061426, 7150652, 8717435, 16906315]; L-2-aminoadipate(1-) [PMID 8087205]; L-glutamate(1-) [PMID 8087205]; citrate(3-) [PMID 10419470, 17244191, 17244192]; dADP(3-) [PMID 7061426, 7150652, 8717435, 16906315]; isocitrate(3-) [PMID 10419470, 17244191, 17244192].